Pathway figure: Schematic illustrating the mechanisms involved in the protection of hyperoside against oxidative liver stress
Paper: Hyperoside Protected Against Oxidative Stress-Induced Liver Injury via the PHLPP2-AKT-GSK-3β Signaling Pathway In Vivo and In Vitro. Haiyan Xing, et al. Front Pharmacol. 2020;11:1065. PMC7379337, F7
Text mining of the figure suggests these Homo sapiens genes: PHLPP2, GSK3B, FYN

Caption: A schematic illustrating the mechanisms involved in the protection of hyperoside against oxidative liver stress. Hyperoside was able to down regulate PHLPP2 expression in liver cells treated with t-BHP and in CCl4-injured rat liver to induce AKT phosphorylation and inactivate GSK-3β (Ser9), and thereby, reduced Fyn phosphorylation, and nuclear translocation. The phosphorylation of Nrf2 at S40 site was probably involved in Hyp-mediated regulation of Fyn kinase, likely through nuclear translocation for HO-1 transcription and translation. The dashed line highlights that this is a strong suggestion and has not been completely proven with experiment.
